Keap1 (kelch-like ECH-associated protein 1)
Mus musculus, TRRUST v2

Content: regulatory links found by sentence-based text mining and checked by hand

Repressed targets (1):
- Nfe2l2 (nuclear factor, erythroid derived 2, like 2): PMID 20416283
